Target: hsa-miR-493-5p
Organism: Homo sapiens
Identifier: MIMAT0002813

Regulation collected from pathway and interaction resources:
1. SNAI1 (Zinc finger protein SNAI1) represses transcription of hsa-miR-493-5p [TransmiR; PMID 27956702]